Pathway: phenylpropanoid biosynthesis
Organism: Coffea canephora (Robusta coffee)

Class: Aromatic compound metabolism

Member: Caffeic acid 3-O-methyltransferase, gene COMT, UniProt Q8LL87, EC 2.1.1.68
  (E)-caffeate + S-adenosyl-L-methionine => (E)-ferulate + S-adenosyl-L-homocysteine + H(+) [RHEA:20225]
  (E)-5-hydroxyferulate + S-adenosyl-L-methionine => (E)-sinapate + S-adenosyl-L-homocysteine + H(+) [RHEA:60952]
  Function: Catalyzes the conversion of caffeic acid to ferulic acid and of 5-hydroxyferulic acid to sinapic acid. The resulting products may subsequently be converted to the corresponding alcohols that are incorporated into lignins.
  Evidence for the pathway: curator inference
